Viridiplantae: enzymatic reactions outside pathways, EC 3.6

Source: PlantCyc

Reactions:
- IDP + H2O => IMP + phosphate + H+ (EC 3.6.1.64; RXN-14003)
   enzyme: IDP phosphatase [Allium cepa], gene not recorded. Note: An NDPase was isolated from onion root tip. The NDPase activity required Mg2+, Mn2+ or Ca2+. Among the tested nucleoside diphosphates, UDP was hydrolyzed at the greatest rate, with the rate of hydrolysis of GDP and IDP being 85% and 70% that of UDP. CDP, ADP and TDP were hydrolyzed at a much lower rate.
- ATP + H2O => ADP + phosphate + H+ (EC 3.6.1.15; ATPASE-RXN)
   enzyme: ATP phosphatase [Arabidopsis thaliana], gene not recorded (protein purple acid phosphatase [multifunctional]); evidence: PMID 20545876. Note: PAP12 functions as a phosphate scavenger for plants during instances of nutritional phosphate deprivation. Similar to the PAP26 protein, the PAP12 isozyme exhibits optimal activity at a pH of 5.6 and is able to act on various substrates. PAP12 exists as a secreted glycosylated homodimer. A 37-amino acid signal peptide is cleaved from PAP12. PAP12 is able to act on various substrates, with the highest level of activity attained using PEP (treated as 100% activity). Lower levels of activity were seen using phosphotyrosine (60%), D-glucose-6-phosphate (40%), D-ribose 5-phosphate (9%), phosphothreonine (29%),(19%), ATP (81%), ADP (68%), GTP (45%), dAMP (12%), and AMP (9%). It did not show activity against phytic acid or phosphocholine, and D-fructose 6-phosphate. PAP12 is heavily controlled at the transcriptional level and there is a strong correlation between the PAP12 transcript levels and the secreted PAP12 polypeptide levels.
- coenzyme A + H2O => adenosine 3',5'-bisphosphate + 4'-phosphopantetheine + 2 H+ (EC 3.6.1.aa; RXN-10811)
   enzyme: CoA pyrophosphatase [Arabidopsis thaliana], encoded by AT5G45940
- H2O + pyrophosphate => H+ + 2 phosphate (EC 3.6.1.1; INORGPYROPHOSPHAT-RXN)
   enzyme: purple acid phosphatase [Arabidopsis thaliana], encoded by AT4G13700
   enzyme: inorganic pyrophosphatase [Arabidopsis thaliana], encoded by PPa6 (AT5G09650); evidence: PMID 15135060. Note: The Arabidopsis thaliana gene PPa6 was expressed in an inorganic pyrophosphatase-deficient E. coli strain (Δppa) and shown to restore activity. Furthermore, the activity of the protein was confirmed using crude extract of the recombinant bacteria.
- NADH + H2O => AMP + reduced β-nicotinamide D-ribonucleotide + 2 H+ (EC 3.6.1.22; RXN0-4401)
   enzyme: NADH pyrophosphatase [Arabidopsis thaliana], encoded by AT2G04450; evidence: PMID 15878881, 20181750. Note: NUDX6 is a member of the family of Nudix (nucleoside diphosphate linked to some moiety X) family of hydrolases. Subcellular localization prediction proteins indicate that NUDX6 is a cytosolic protein. In vitro assays originally highlighted the ability of this protein to act on ADP-ribose, but subsequent analyses of mutant plants indicated that NUDX6 plays a much more important role in regulating NADH levels and NADH/NAD+ ratios in Arabidopsis plants [PMID 20181750, 7829480]. NUDX6 also appears to be involved in salicylic acid-mediated plant signaling and defense responses and its transcripts are preferentially expressed in the leaves.
- an ADP-sugar + H2O => AMP + an α-D-aldose 1-phosphate + 2 H+ (EC 3.6.1.21; ADPSUGPPHOSPHAT-RXN)
   enzyme: ADP-sugar diphosphatase [Arabidopsis thaliana], encoded by AT4G11980
- a nucleoside triphosphate + 2 H2O => a nucleoside 5'-monophosphate + 2 phosphate + 2 H+ (EC 3.6.1.5; RXN-14024)
   enzyme: nucleoside triphosphate phosphatase [Glycine soja], encoded by GS50; evidence: PMID 11043467. Note: A cDNA clone was isolated from wild soy bean tissues. The cDNA encodes an apyrase that is a endo-apyrase involved in golgi function. The enzyme belongs to GDA1/CD39 NTPase family. The recombinant protein is expressed in detected in root, hypocotyls, flowers, and stems but not in leaves and cotyledons.
   enzyme: nucleoside triphosphate phosphatase [Glycine soja], encoded by GS52; evidence: PMID 19036836. Note: A cDNA clone was isolated from wild soybean. The cDNA encoded a apyrase with identity shared with apyrases involved in legume nodulation. The transcript is detected only in roots and flowers, it is an ecto-pyrase and belongs to GDA1/CD39 NTPase family. The gs52 gene on major linkage group J of the integrated genetic map of soybean.
- P1,P5-bis(5'-adenosyl) pentaphosphate + H2O => H+ + adenosine tetraphosphate + AMP (EC 3.6.1.60; RXN-10774)
   enzyme: bis(5'-adenosyl)-pentaphosphatase [Arabidopsis thaliana], encoded by AT5G06340, AT3G26690, AT3G10620
- adenosine 5'-phosphosulfate + H2O => 2 H+ + sulfate + AMP (EC 3.6.2.1; ADENYLYLSULFATASE-RXN)
   enzyme: adenylylsulfate sulfohydrolase [Arabidopsis thaliana], encoded by AT5G58240; evidence: PMID 18694747. Note: This enzyme has adenylylsulfohydrolase and adenosine 5'-monophosphoramidase activity in vitro.
   enzyme: adenylylsulfate sulfohydrolase [Arabidopsis thaliana], gene not recorded (protein adenylylsulfate sulfohydrolase / adenylylsulfate:phosophate adenylyltransferase); located in peroxisome; evidence: PMID 19896942. Note: The HINT4 protein, a member of the histidine triad (HIT) superfamily, has an unexpected bifunctional capability in vitro. The purified enzyme has adenylylsulfate sulfohydrolase activity (E.C. 3.6.2.1) and ADP-sulfurylase activity (E.C. 2.7.7.5). The latter is activated at low pH (4.2), whereas the enzyme acts almost exclusively as a sulfohydrolase at high pH (8.2). The enzyme can exert its phosphorylase and hydrolase activities on a range of related substrates in vitro, but it acts best with APS (adenosine 5'-phsophosulfate). In addition, several compounds and ions were shown to have no effect on these enzymatic activities, including MgCl2, DTT, EDTA, NaF, imidazole, K+, Na+, and NH4+. This protein appears to function as a homodimer. To date, the biological relevance of the two enzymatic activities associated with HIT4 in vitro has not been studied in vivo.
   enzyme: adenylylsulfate sulfohydrolase [Arabidopsis thaliana], encoded by AT3G56490; located in peroxisome; evidence: PMID 19896942. Note: HINT1 is capable of hydrolyzing APS to AMP in vitro.
   enzyme: adenylysulfate sulfohydrolase [Arabidopsis thaliana], encoded by AT5G48545; located in peroxisome; evidence: PMID 19896942. Note: HINT3 is capable of hydrolyzing APS to AMP in vitro.
   enzyme: adenylylsulfate sulfohydrolase [Arabidopsis thaliana], encoded by AT5G01310; evidence: PMID 19896942. Note: APTX is capable of hydrolyzing APS to AMP in vitro. It is interesting to note that this protein also has a predicted basic helix-loop-helix (bHLH) domain and a C2H2-type zinc finger often associated with transcription factors.
- H2O + FAD <=> 2 H+ + FMN + AMP (EC 3.6.1.18; FAD-PYROPHOSPHATASE-RXN)
   enzyme: FAD diphosphatase [Arabidopsis thaliana], encoded by AT2G42070
- GTP + H2O <=> GDP + phosphate (EC 3.6.5.1; RXN0-1021)
   enzyme: GTPase [Arabidopsis thaliana], encoded by AT5G42080, AT1G02280, AT5G64813, AT2G26300, AT3G54840, AT3G63150, AT4G35020, AT4G33650, AT4G13350
   enzyme: acid phosphatase [Arabidopsis thaliana], encoded by AT5G24770
   enzyme: GTPase [Arabidopsis thaliana], encoded by AT3G47450; evidence: PMID 14526079, 17030145, 18801746. Note: This protein was originally believed to function as a nitric oxide synthase (AtNOS1). However, later work has shown that this enzyme functions as a GTPase. Further investigation will be required to understand NO biosynthesis in Arabidopsis. NO deficient plants show inhibited plant growth, less fertility, abnormal stomatal movement and changed hormone signaling indicating the vital role of this enzyme. However, other groups could not find NOS activity in Arabidopsis suggesting that further research is needed.
- H2O + a nucleoside triphosphate => phosphate + a nucleoside pyrophosphate + H+ (EC 3.6.1.15; NUCLEOSIDE-TRIPHOSPHATASE-RXN)
   enzyme: nucleoside-triphosphatase [Pisum sativum], encoded by NTP1; located in nuclear lumen; evidence: PMID 7508630, 8616230. Note: This nucleoside triphosphatase is associated with the envelope of pea nuclei and accounts for more than half of the total NTPase activity extractable from the nucleus [PMID 1323828]. The enzyme was first described in 1984 by Matsumoto et al, who also showed that the enzyme was regulated by calmodulin. Unlike apyrase enzymes, which remove two phosphates leaving a nucleoside monophosphate, this enzyme removes only one phophate group, leaving a nucleoside diphosphate. The enzyme is similar to the main nucleoside triphosphatase from rat liver nuclei, and could be immunoprecipitated by antibodies raised against the mammalian protein. Both in situ immunocytochemistry of pea plumules and immunoblots of purified cell fractions indicate that the enzyme is located within the nucleus. Northern blot analysis showed that the mRNA is strongly expressed in etiolated plumules, but only poorly or not at all in the leaf and stem tissues of light-grown plants. A CDNA has been cloned and sequenced, and the enzyme has been purified. The purified enzyme has ATPase, GDPase and CTPase activities, but no no IDPase activity. The function of the pea NTPase is still unknown.
- 2 H2O + ATP => 2 H+ + 2 phosphate + AMP (EC 3.6.1.5; APYRASE-RXN)
   enzyme: ATP phosphatase [Glycine soja], encoded by GS50; evidence: PMID 11043467. Note: A cDNA clone was isolated from wild soy bean tissues. The cDNA encodes an apyrase that is a endo-apyrase involved in golgi function. The enzyme belongs to GDA1/CD39 NTPase family. The recombinant protein is expressed in detected in root, hypocotyls, flowers, and stems but not in leaves and cotyledons.
   enzyme: ATP phosphatase [Glycine soja], encoded by GS52; evidence: PMID 19036836. Note: A cDNA clone was isolated from wild soybean. The cDNA encoded a apyrase with identity shared with apyrases involved in legume nodulation. The transcript is detected only in roots and flowers, it is an ecto-pyrase and belongs to GDA1/CD39 NTPase family. The gs52 gene on major linkage group J of the integrated genetic map of soybean.
- ADP-D-ribose + H2O => AMP + D-ribofuranose 5-phosphate + 2 H+ (EC 3.6.1.13, 3.6.1.53; RXN0-1441)
   enzyme: ADP-ribose diphosphatase [Arabidopsis thaliana], encoded by NUDX2 (AT5G47650), NUDT10 (AT4G25434)
   enzyme: ADP-ribose hydrolase [Arabidopsis thaliana], encoded by AT4G12720; evidence: PMID 16154395. Note: The Arabidopsis thaliana gene NUDT7 encodes a protein belonging to the Nudix hydrolase family. The enzyme was expressed in E. coli and purified. It was shown to form a dimer and to have ADP-ribose hydroxylase activity.
   enzyme: ADP-ribose pyrophosphohydrolase [Arabidopsis thaliana], encoded by AT2G04450; evidence: PMID 15878881, 20181750. Note: NUDX6 is a member of the family of Nudix (nucleoside diphosphate linked to some moiety X) family of hydrolases. Subcellular localization prediction proteins indicate that NUDX6 is a cytosolic protein. In vitro assays originally highlighted the ability of this protein to act on ADP-ribose, but subsequent analyses of mutant plants indicated that NUDX6 plays a much more important role in regulating NADH levels and NADH/NAD+ ratios in Arabidopsis plants [PMID 20181750, 7829480]. NUDX6 also appears to be involved in salicylic acid-mediated plant signaling and defense responses and its transcripts are preferentially expressed in the leaves.
- H2O + an acyl phosphate => phosphate + a carboxylate + H+ (EC 3.6.1.7; ACYLPHOSPHATASE-RXN)
   enzyme: purple acid phosphatase [Arabidopsis thaliana], encoded by AT4G13700
- H2O + GDP => H+ + GMP + phosphate (EC 3.6.1.42; GUANOSINE-DIPHOSPHATASE-RXN)
   enzyme: GDP phosphatase [Allium cepa], gene not recorded. Note: An NDPase was isolated from onion root tip. The NDPase activity required Mg2+, Mn2+ or Ca2+. Among the tested nucleoside diphosphates, UDP was hydrolyzed at the greatest rate, with the rate of hydrolysis of GDP and IDP being 85% and 70% that of UDP. CDP, ADP and TDP were hydrolyzed at a much lower rate.
